Organism: Homo sapiens

Steps (the source gives no order; links and order are inferred where one step's product is used by another):

Step 1. Complex assembly
Inputs: PA63/Cellular Receptors + Edema factor (3 molecules) (cya) + Lethal factor (3 molecules) (lef)
Outputs: Lethal toxin (unfolded) [endosome] + Edema toxin (unfolded) [endosome] + PA63/Cellular Receptors
Activators (+): the process intracellular pH reduction
Where:
  PA63/Cellular Receptors = complex of PA Cellular Receptors, PA63 (pagA)
  PA Cellular Receptors = any of CMG2 (ANTXR2), TEM8 (ANTXR1)
  Lethal toxin (unfolded) = complex of Lethal factor (3 molecules) (lef), PA63 (pagA), PA Cellular Receptors
  Edema toxin (unfolded) = complex of Edema factor (3 molecules) (cya), PA63 (pagA), PA Cellular Receptors
Evidence (PubMed): 16473908, 16141341, 12468536, 11790132, 8051159
Leads to: step 2

Step 2. Complex assembly
Inputs: Lethal toxin (unfolded) [endosome] + Edema toxin (unfolded) [endosome]
Outputs: Edema factor (cya) [cytoplasm] + Lethal Factor (lef) [cytoplasm]
Catalyst: PA63/Cellular Receptors
Leads to: step 7, step 8, step 19, step 20, step 3, step 21, step 9, step 10, step 11, step 12, step 13, step 4, step 16, step 17, step 22, step 18, apoptosis, negative regulation of myeloid dendritic cell antigen processing and presentation, necrosis, regulation of endothelial cell proliferation, negative regulation of macrophage activation

Step 3.
Inputs: Nalp 1b (NLRP1)
Outputs: Nalp 1b (NLRP1) {active}
Catalyst: Lethal Factor (lef) [cytoplasm]
Evidence (PubMed): 16429160
Leads to: step 4

Step 4. Complex assembly
Inputs: 2 Caspase 1 (CASP1)
Outputs: Caspase 1 (tetramer) {active}
Catalyst: Lethal Factor (lef) [cytoplasm] | Nalp 1b (NLRP1) {active}
Where:
  Caspase 1 (tetramer) {active} = complex of 2 Caspase 1 p10 (CASP1), 2 Caspase 1 p20 (CASP1)
Evidence (PubMed): 15010463
Leads to: step 5, step 6

Step 5.
Inputs: IL1 beta (IL1B)
Outputs: IL1 beta fragment (IL1B) {active}
Catalyst: Caspase 1 (tetramer) {active}
Evidence (PubMed): 10080100

Step 6.
Inputs: IL18
Outputs: IL18 fragment {active}
Catalyst: Caspase 1 (tetramer) {active}

Step 7.
Inputs: MKK6 (MAP2K6)
Outputs: MKK6 fragments (MAP2K6) {inactive}
Takes place in: cytoplasm
Catalyst: Lethal Factor (lef)
Where:
  MKK6 fragments (MAP2K6) {inactive} = any of MKK6 fragment 2 (MAP2K6) {inactive}, MKK6 fragment 1 (MAP2K6) {inactive}
Leads to: MAPKKK cascade

Step 8.
Inputs: MKK7 (MAP2K7)
Outputs: MKK7 fragments (MAP2K7) {inactive}
Takes place in: cytoplasm
Catalyst: Lethal Factor (lef)
Where:
  MKK7 fragments (MAP2K7) {inactive} = any of MKK7 fragment 3 (MAP2K7) {inactive}, MKK7 fragment 2 (MAP2K7) {inactive}, MKK7 fragment 1 (MAP2K7) {inactive}
Leads to: MAPKKK cascade

Step 9.
Inputs: ATP
Outputs: cAMP
Catalyst: Ca2+ | Edema factor (cya) [cytoplasm] | CaM
Evidence (PubMed): 6285339, 12724328
Leads to: negative regulation of phagocytosis, platelet activation

Step 10.
Inputs: Glucocorticoid Receptor (NR3C1)
Outputs: Glucocorticoid Receptor (NR3C1) {inactive}
Catalyst: Lethal Factor (lef) [cytoplasm]
Evidence (PubMed): 12724519
Leads to: inflammatory response

Step 11.
Inputs: MEK2 (MAP2K2)
Outputs: MEK2 fragments (MAP2K2) {inactive}
Takes place in: cytoplasm
Catalyst: Lethal Factor (lef)
Inhibited by: Epigallocatechin-3-gallate (EGCG)
Where:
  MEK2 fragments (MAP2K2) {inactive} = any of MEK2 fragment 1 (MAP2K2) {inactive}, MEK2 fragment 2 (MAP2K2) {inactive}
Evidence (PubMed): 15031715
Leads to: MAPKKK cascade

Step 12.
Inputs: MKK4 (MAP2K4)
Outputs: MKK4 fragments (MAP2K4) {inactive}
Takes place in: cytoplasm
Catalyst: Lethal Factor (lef)
Where:
  MKK4 fragments (MAP2K4) {inactive} = any of MKK4 fragment 3 (MAP2K4) {inactive}, MKK4 fragment 2 (MAP2K4) {inactive}, MKK4 fragment 1 (MAP2K4) {inactive}
Leads to: MAPKKK cascade

Step 13.
Inputs: MKK3 (MAP2K3)
Outputs: MKK3 fragments (MAP2K3) {inactive}
Takes place in: cytoplasm
Catalyst: Lethal Factor (lef)
Inhibited by: Epigallocatechin-3-gallate (EGCG)
Evidence (PubMed): 10580119
Leads to: step 14, step 15, MAPKKK cascade

Step 14.
Outputs: NO
Catalyst: LPS
Inhibited by: MKK3 fragments (MAP2K3) {inactive} [cytoplasm]

Step 15.
Outputs: TNF-alpha
Catalyst: LPS
Inhibited by: MKK3 fragments (MAP2K3) {inactive} [cytoplasm]

Step 16.
Inputs: MEK1 (MAP2K1)
Outputs: MEK1 fragments (MAP2K1) {inactive}
Takes place in: cytoplasm
Catalyst: Lethal Factor (lef)
Where:
  MEK1 fragments (MAP2K1) {inactive} = any of MEK1 fragment 2 (MAP2K1) {inactive}, MEK1 fragment 1 (MAP2K1) {inactive}
Evidence (PubMed): 9563949
Leads to: MAPKKK cascade

Step 17.
Inputs: VCAM1
Outputs: VCAM1 [integral to membrane]
Catalyst: TNF-alpha [extracellular region] | Lethal Factor (lef) [cytoplasm]
Evidence (PubMed): 16242117
Leads to: monocyte activation

Step 18.
Inputs: Erk1-2
Outputs: Erk1-2-active (MAPK3) {active}
Catalyst: Lethal Factor (lef) [cytoplasm]
Where:
  Erk1-2 = any of Erk1 (MAPK3), Erk2 (MAPK1)
  Erk1-2-active (MAPK3) {active} = any of Erk1 (MAPK3) {active, O-phospho-L-threonine at 201, O4'-phospho-L-tyrosine at 203}, Erk2 (MAPK1) {active, O-phospho-L-threonine at 182, O4'-phospho-L-tyrosine at 184}
Evidence (PubMed): 9703991
Leads to: macrophage activation

Step 19.
Inputs: Lethal Factor (lef)
Outputs: Lethal Factor (lef) {inactive}
Takes place in: cytoplasm
Catalyst: Epigallocatechin-3-gallate (EGCG)
Evidence (PubMed): 15659071

Step 20.
Inputs: Progesterone Receptor (PGR)
Outputs: Progesterone Receptor (PGR) {inactive}
Catalyst: Lethal Factor (lef) [cytoplasm]

Step 21.
Inputs: Lethal Factor (lef)
Outputs: Lethal Factor (lef) {inactive}
Takes place in: cytoplasm
Catalyst: Defensin alpha 1 (DEFA1)
Evidence (PubMed): 15772169

Step 22.
Inputs: Estrogen receptor alpha (ESR1)
Outputs: Estrogen receptor alpha (ESR1) {inactive}
Catalyst: Lethal Factor (lef) [cytoplasm]

Step 23. Complex assembly
Inputs: PA Cellular Receptors + Protective Antigen (PA) (pagA) [extracellular region]
Outputs: PA/Cellular Receptors
Where:
  PA/Cellular Receptors = complex of Protective Antigen (PA) (pagA), PA Cellular Receptors
Evidence (PubMed): 12700348, 11700562, 16401723
Leads to: step 24

Step 24. Complex assembly
Inputs: PA/Cellular Receptors
Outputs: PA20 (pagA) [extracellular region] + PA63/Cellular Receptors
Catalyst: Furin or Furin like Endopeptidase
Evidence (PubMed): 1644824, 9234799, 1438214
Leads to: step 26

Step 25.
Inputs: Protective Antigen (PA) (pagA)
Outputs: PA20 (pagA) + PA63 (pagA)
Takes place in: extracellular region
Catalyst: Furin or Furin like Endopeptidase
Evidence (PubMed): 3123387
Leads to: step 26, step 27

Step 26.
Inputs: PA63/Cellular Receptors
Outputs: PA63/Cellular Receptors
Inhibited by: PA20 (pagA) [extracellular region]

Step 27. Complex assembly
Inputs: PA63 (pagA) [extracellular region] + PA Cellular Receptors
Outputs: PA63/Cellular Receptors

Participating genes (22): ANTXR1, ANTXR2, CASP1, DEFA1, ESR1, FURIN, IL18, IL1B, MAP2K1, MAP2K2, MAP2K3, MAP2K4, MAP2K6, MAP2K7, MAPK1, MAPK3, NLRP1, NR3C1, P62158, PGR, TNF, VCAM1
Bacillus anthracis genes: cya, lef, pagA

Name of the pathway: Cellular roles of Anthrax toxin
NCI-Nature Pathway Interaction Database anthraxpathway

Outcomes:
- apoptosis: activators (+): Lethal Factor (lef)
- MAPKKK cascade: inhibited by: MEK1 fragments (MAP2K1) {inactive}
- MAPKKK cascade: inhibited by: MEK2 fragments (MAP2K2) {inactive}
- MAPKKK cascade: inhibited by: MKK7 fragments (MAP2K7) {inactive}
- MAPKKK cascade: inhibited by: MKK4 fragments (MAP2K4) {inactive}
- MAPKKK cascade: inhibited by: MKK6 fragments (MAP2K6) {inactive}
- MAPKKK cascade: inhibited by: MKK3 fragments (MAP2K3) {inactive}
- platelet activation: activators (+): cAMP
- macrophage activation: activators (+): Erk1-2-active (MAPK3) {active}
- negative regulation of phagocytosis: activators (+): cAMP
- negative regulation of myeloid dendritic cell antigen processing and presentation: activators (+): Lethal Factor (lef)
- necrosis: activators (+): Lethal Factor (lef)
- inflammatory response: inhibited by: Glucocorticoid Receptor (NR3C1) {inactive}
- negative regulation of macrophage activation: activators (+): Lethal Factor (lef)
- monocyte activation: activators (+): VCAM1
- regulation of endothelial cell proliferation: inhibited by: Lethal Factor (lef)